# mmu-miR-3969

Organism: Mus musculus
Source: miRTarBase
Content: experimentally tested microRNA to target interactions; genes are those of the organism named

Weak evidence from HITS-CLIP, PMID 21258322 (8):
Clns1a, Grik3, Metap2, Mkrn2os, Nr5a2, Ptp4a3, Slc35e1, Zfp11

Weak evidence from HITS-CLIP, PMID 23142080 (4):
- Tacc2 (transforming, acidic coiled-coil containing protein 2)
- Cd28 (CD28 antigen)
- Tspan13 (tetraspanin 13)
- Tbc1d2b (TBC1 domain family, member 2B)

Weak evidence from HITS-CLIP, PMID 25083871 (5):
- Hcrtr2 (hypocretin (orexin) receptor 2)
- Luc7l2 (LUC7-like 2 (S. cerevisiae))
- Nedd4l (neural precursor cell expressed, developmentally down-regulated gene 4-like)
- Ptgr2 (prostaglandin reductase 2)
- Tgoln1 (trans-golgi network protein)
